Proposed LNM biosynthetic pathway featuring LnmKLM-catalyzed Beta-alkylation of the LnmJ PKS module-8 ACP-tethered intermediate in S
The Structure of the Bifunctional Acyltransferase/Decarboxylase LnmK from the Leinamycin Biosynthetic Pathway Revealing Novel Activity for a Double Hot Dog Fold. Jeremy R. Lohman, et al. Biochemistry. ;52(5):902-911. PMC3567400, F1

(A) Proposed LNM biosynthetic pathway featuring LnmKLM-catalyzed β-alkylation of the LnmJ PKS module-8 ACP-tethered intermediate in S. atroolivaceus S-140. (B) Two parallel but distinct pathways for the acyl-S-ACP substrate involved in β-alkylation in polyketide biosynthesis, i.e., acetyl-S-ACP from malonyl-CoA by a dedicated ACP, AT, and KS enzymes and propionyl-S-ACP, from methylmalonyl-CoA by a dedicated ACP and a bifunctional AT/DC enzyme
